Disease: Spastic paraplegia, intellectual disability, nystagmus, and obesity
KEGG disease H02777
Category: Nervous system disease

Spastic paraplegia, intellectual disability, nystagmus, and obesity (SINO) is a rare autosomal dominant disorder characterized by lower-limb hypertonia and weakness combined with obesity and intellectual disability. This disorder has recently been related to KIDINS220 mutation. KIDINS220 is a conserved scaffold protein that controls axonal and dendritic maturation.

Genes:
KIDINS220 (kinase D interacting substrate 220)

Classification:
Human diseases in ICD-11 classification > 08 Diseases of the nervous system > Spinal cord disorders excluding trauma > 8B44  Degenerative myelopathic disorders

Cross-references:
ICD-11: 8B44.0Y
OMIM: 617296

References:
Josifova DJ et al. Heterozygous KIDINS220/ARMS nonsense variants cause spastic paraplegia, intellectual disability, nystagmus, and obesity. Hum Mol Genet 25:2158-2167 (2016) doi:10.1093/hmg/ddw082
Yang L et al. Heterozygous KIDINS220 mutation leads to spastic paraplegia and obesity in an Asian girl. Eur J Neurol 25:e53-e54 (2018) doi:10.1111/ene.13600
